Text mining of the figure suggests these Homo sapiens genes: FASN, PPARA, JUN, MTOR, PTGS2, INSR, CND, BCL2, IFNG, HRM2, CSK, IL18, PLAU, EGFR, EGF
Text mining of the figure suggests these Mus musculus genes: Fasn, Ppara, Jun, Mtor, Ptgs2, Insr, Alm, Bcl2, Ifng, Csk, Il18, Plau, Egfr, Nos2, Egf

Caption: Pathway of the LDD known target-DR network. Blue circles represent known target. Pink circles represent known-DR targets. Red diamonds represent signaling pathway. Green hexagons represent herb. Black lines represent relationships of signaling pathways and known target. Light lines represent relationships of herb and compound target.
Paper: Exploring the Pharmacological Mechanism of Liuwei Dihuang Decoction for Diabetic Retinopathy: A Systematic Biological Strategy-Based Research. Mengxia Yuan, et al. Evid Based Complement Alternat Med. 2021;2021:5544518. PMC8356007, F10
Pathway figure: Exploring the Pharmacological Mechanism of Liuwei Dihuang Decoction for Diabetic Retinopathy: A Systematic Biological Strategy-Based Research
